Cafenstrole
KEGG compound C18497

## Properties
- Formula: C16H22N4O3S
- Exact mass: 350.1413
- Mol weight: 350.44

## Classification
- Pesticides > Pesticides > Herbicides > Amide herbicides

## Cross-references
- CAS: 125306-83-4
- PubChem: 124489171
- ChEBI: 81787
